Reaction: PMF (MNXM01) [side 1] + His-His-Lys (MNXM744742) [side 1] = PMF (MNXM01) [side 2] + His-His-Lys (MNXM744742) [side 2]
Mass and charge balanced. Transport between compartments.

The same reaction in each source database:
- BiGG: H+ [cytosol] + Histidyl-Histidyl-Lysine [cytosol] = H+ [extracellular] + Histidyl-Histidyl-Lysine [extracellular]
- VMH: h [extracellular] + Histidyl-Histidyl-Lysine [extracellular] => h [cytosol] + Histidyl-Histidyl-Lysine [cytosol]

Names: Transport of HisHisLys, Extracellular

Source identifiers: BiGG HISHISLYSt, VMH HISHISLYSt
MetaNetX MNXR158203
